acetyl esterase
KEGG ortholog K01066
Symbol: aes
EC: 3.1.1.-

## Functional classification
* KEGG Orthology (KO) > Not Included in Pathway or Brite > Unclassified: metabolism > Enzymes with EC numbers

## Genes in model organisms
* Escherichia coli K-12 MG1655: aes
* Pseudomonas aeruginosa PAO1: PA5384

## Cross-references
* COG: COG0657

## References
* Peist R et al. Characterization of the aes gene of Escherichia coli encoding an enzyme with esterase activity. J Bacteriol 179:7679-86 (1997) PMID:9401025
